Text mining of the figure suggests these Homo sapiens genes: EGF, TGFA, EGFR

Caption: Role of RAS enzymes in the EGFR signaling pathway. RAS=KRAS/NRAS. Reprinted with permission from Siddiqui AD, Piperdi B. KRAS mutation in colon cancer: a marker of resistance to EGFR-I therapy. Ann Surg Oncol 2010;17:1168-1176.
Paper: The State of the Art in Colorectal Cancer Molecular Biomarker Testing. Raju K. Pillai, et al. Adv Anat Pathol. 2016 Mar;23(2):92-103. PMC5978700, Figure 2
Pathway figure: Role of RAS enzymes in the EGFR signaling pathway
